Relations of Homo sapiens TEX28P2 in Comparative Toxicogenomics Database, through Pathway Commons

TEX28P2 is affected by FR900359 [PMID 37730182].